Pathway figure: Cnicin as an Anti-SARS-CoV-2: An Integrated In Silico and In Vitro Approach for the Rapid Identification of Potential COVID-19 Therapeutics
Paper: Cnicin as an Anti-SARS-CoV-2: An Integrated In Silico and In Vitro Approach for the Rapid Identification of Potential COVID-19 Therapeutics. Hani A. Alhadrami, et al. Antibiotics (Basel). 2021 May;10(5):542. PMC8150330, F1
Possible Homo sapiens genes, matched automatically to the figure's text: NRP1, ACE2, FURIN, TMPRSS2, AAK1, GAK

Caption: This pathway summarizes the pathogenesis of SARS CoV-2 inside the host cell and indicates the key proteins involved in the viral life cycle. This pathway was constructed with data retrieved from the KEGG website (https://www.genome.jp/kegg-bin/show_pathway?hsa05171+H02398; accessed on 13 December 2020).
